Curated chemical-gene interactions, Comparative Toxicogenomics Database (part 62 of 110)
Organism: Homo sapiens

- [NOG protein co-treated with trichostatin A co-treated with the compound co-treated with 4-(5-benzo(1,3)dioxol-5-yl-4-pyridin-2-yl-1H-imidazol-2-yl)benzamide] results in decreased expression of NELL2 mRNA (PMID 27188386)
- [NOG protein co-treated with Valproic Acid co-treated with the compound co-treated with 4-(5-benzo(1,3)dioxol-5-yl-4-pyridin-2-yl-1H-imidazol-2-yl)benzamide] results in decreased expression of NELL2 mRNA (PMID 27188386)
- [NOG protein co-treated with Vorinostat co-treated with the compound co-treated with 4-(5-benzo(1,3)dioxol-5-yl-4-pyridin-2-yl-1H-imidazol-2-yl)benzamide] results in decreased expression of NELL2 mRNA (PMID 27188386)
- [NOG protein co-treated with Valproic Acid co-treated with the compound co-treated with 4-(5-benzo(1,3)dioxol-5-yl-4-pyridin-2-yl-1H-imidazol-2-yl)benzamide] results in increased expression of NENF mRNA (PMID 27188386)
- [NOG protein co-treated with Valproic Acid co-treated with the compound co-treated with 4-(5-benzo(1,3)dioxol-5-yl-4-pyridin-2-yl-1H-imidazol-2-yl)benzamide] results in decreased expression of NEO1 mRNA (PMID 27188386)
- [NOG protein co-treated with trichostatin A co-treated with the compound co-treated with 4-(5-benzo(1,3)dioxol-5-yl-4-pyridin-2-yl-1H-imidazol-2-yl)benzamide] results in decreased expression of NES mRNA (PMID 27188386)
- [NOG protein co-treated with Vorinostat co-treated with the compound co-treated with 4-(5-benzo(1,3)dioxol-5-yl-4-pyridin-2-yl-1H-imidazol-2-yl)benzamide] results in decreased expression of NES mRNA (PMID 27188386)
- [NOG protein co-treated with Phenylmercuric Acetate co-treated with the compound co-treated with 4-(5-benzo(1,3)dioxol-5-yl-4-pyridin-2-yl-1H-imidazol-2-yl)benzamide] results in increased expression of NETO1 mRNA (PMID 27188386)
- [NOG protein co-treated with Valproic Acid co-treated with the compound co-treated with 4-(5-benzo(1,3)dioxol-5-yl-4-pyridin-2-yl-1H-imidazol-2-yl)benzamide] results in increased expression of NETO1 mRNA (PMID 27188386)
- [NOG protein co-treated with belinostat co-treated with the compound co-treated with 4-(5-benzo(1,3)dioxol-5-yl-4-pyridin-2-yl-1H-imidazol-2-yl)benzamide] results in decreased expression of NETO2 mRNA (PMID 27188386)
- [NOG protein co-treated with Phenylmercuric Acetate co-treated with the compound co-treated with 4-(5-benzo(1,3)dioxol-5-yl-4-pyridin-2-yl-1H-imidazol-2-yl)benzamide] results in decreased expression of NEURL1B mRNA (PMID 27188386)
- [NOG protein co-treated with trichostatin A co-treated with the compound co-treated with 4-(5-benzo(1,3)dioxol-5-yl-4-pyridin-2-yl-1H-imidazol-2-yl)benzamide] results in decreased expression of NEURL1B mRNA (PMID 27188386)
- [NOG protein co-treated with Vorinostat co-treated with the compound co-treated with 4-(5-benzo(1,3)dioxol-5-yl-4-pyridin-2-yl-1H-imidazol-2-yl)benzamide] results in decreased expression of NEURL1B mRNA (PMID 27188386)
- [NOG protein co-treated with methylmercuric chloride co-treated with the compound co-treated with 4-(5-benzo(1,3)dioxol-5-yl-4-pyridin-2-yl-1H-imidazol-2-yl)benzamide] results in decreased expression of NEUROD1 mRNA (PMID 27188386)
- [NOG protein co-treated with belinostat co-treated with the compound co-treated with 4-(5-benzo(1,3)dioxol-5-yl-4-pyridin-2-yl-1H-imidazol-2-yl)benzamide] results in decreased expression of NEXMIF mRNA (PMID 27188386)
- [NOG protein co-treated with mercuric bromide co-treated with the compound co-treated with 4-(5-benzo(1,3)dioxol-5-yl-4-pyridin-2-yl-1H-imidazol-2-yl)benzamide] results in decreased expression of NEXMIF mRNA (PMID 27188386)
- [NOG protein co-treated with Panobinostat co-treated with the compound co-treated with 4-(5-benzo(1,3)dioxol-5-yl-4-pyridin-2-yl-1H-imidazol-2-yl)benzamide] results in decreased expression of NEXMIF mRNA (PMID 27188386)
- [NOG protein co-treated with p-Chloromercuribenzoic Acid co-treated with the compound co-treated with 4-(5-benzo(1,3)dioxol-5-yl-4-pyridin-2-yl-1H-imidazol-2-yl)benzamide] results in decreased expression of NEXMIF mRNA (PMID 27188386)
- [NOG protein co-treated with Phenylmercuric Acetate co-treated with the compound co-treated with 4-(5-benzo(1,3)dioxol-5-yl-4-pyridin-2-yl-1H-imidazol-2-yl)benzamide] results in decreased expression of NEXMIF mRNA (PMID 27188386)
- [NOG protein co-treated with trichostatin A co-treated with the compound co-treated with 4-(5-benzo(1,3)dioxol-5-yl-4-pyridin-2-yl-1H-imidazol-2-yl)benzamide] results in decreased expression of NEXMIF mRNA (PMID 27188386)
- [NOG protein co-treated with Phenylmercuric Acetate co-treated with the compound co-treated with 4-(5-benzo(1,3)dioxol-5-yl-4-pyridin-2-yl-1H-imidazol-2-yl)benzamide] results in increased expression of NEXN mRNA (PMID 27188386)
- [NOG protein co-treated with entinostat co-treated with the compound co-treated with 4-(5-benzo(1,3)dioxol-5-yl-4-pyridin-2-yl-1H-imidazol-2-yl)benzamide] results in decreased expression of NF1 mRNA (PMID 27188386)
- [NOG protein co-treated with mercuric bromide co-treated with the compound co-treated with 4-(5-benzo(1,3)dioxol-5-yl-4-pyridin-2-yl-1H-imidazol-2-yl)benzamide] results in decreased expression of NF1 mRNA (PMID 27188386)
- [NOG protein co-treated with methylmercuric chloride co-treated with the compound co-treated with 4-(5-benzo(1,3)dioxol-5-yl-4-pyridin-2-yl-1H-imidazol-2-yl)benzamide] results in decreased expression of NF1 mRNA (PMID 27188386)
- [NOG protein co-treated with Panobinostat co-treated with the compound co-treated with 4-(5-benzo(1,3)dioxol-5-yl-4-pyridin-2-yl-1H-imidazol-2-yl)benzamide] results in decreased expression of NF1 mRNA (PMID 27188386)
- [NOG protein co-treated with p-Chloromercuribenzoic Acid co-treated with the compound co-treated with 4-(5-benzo(1,3)dioxol-5-yl-4-pyridin-2-yl-1H-imidazol-2-yl)benzamide] results in decreased expression of NF1 mRNA (PMID 27188386)
- [NOG protein co-treated with Phenylmercuric Acetate co-treated with the compound co-treated with 4-(5-benzo(1,3)dioxol-5-yl-4-pyridin-2-yl-1H-imidazol-2-yl)benzamide] results in decreased expression of NF1 mRNA (PMID 27188386)
- [NOG protein co-treated with trichostatin A co-treated with the compound co-treated with 4-(5-benzo(1,3)dioxol-5-yl-4-pyridin-2-yl-1H-imidazol-2-yl)benzamide] results in decreased expression of NF1 mRNA (PMID 27188386)
- [NOG protein co-treated with Valproic Acid co-treated with the compound co-treated with 4-(5-benzo(1,3)dioxol-5-yl-4-pyridin-2-yl-1H-imidazol-2-yl)benzamide] results in decreased expression of NF1 mRNA (PMID 27188386)
- [NOG protein co-treated with mercuric bromide co-treated with the compound co-treated with 4-(5-benzo(1,3)dioxol-5-yl-4-pyridin-2-yl-1H-imidazol-2-yl)benzamide] results in decreased expression of NFASC mRNA (PMID 27188386)
- [NOG protein co-treated with Panobinostat co-treated with the compound co-treated with 4-(5-benzo(1,3)dioxol-5-yl-4-pyridin-2-yl-1H-imidazol-2-yl)benzamide] results in decreased expression of NFASC mRNA (PMID 27188386)
- [NOG protein co-treated with p-Chloromercuribenzoic Acid co-treated with the compound co-treated with 4-(5-benzo(1,3)dioxol-5-yl-4-pyridin-2-yl-1H-imidazol-2-yl)benzamide] results in decreased expression of NFASC mRNA (PMID 27188386)
- [NOG protein co-treated with Phenylmercuric Acetate co-treated with the compound co-treated with 4-(5-benzo(1,3)dioxol-5-yl-4-pyridin-2-yl-1H-imidazol-2-yl)benzamide] results in decreased expression of NFASC mRNA (PMID 27188386)
- [NOG protein co-treated with Valproic Acid co-treated with the compound co-treated with 4-(5-benzo(1,3)dioxol-5-yl-4-pyridin-2-yl-1H-imidazol-2-yl)benzamide] results in increased expression of NFASC mRNA (PMID 27188386)
- [NOG protein co-treated with Phenylmercuric Acetate co-treated with the compound co-treated with 4-(5-benzo(1,3)dioxol-5-yl-4-pyridin-2-yl-1H-imidazol-2-yl)benzamide] results in increased expression of NFAT5 mRNA (PMID 27188386)
- [NOG protein co-treated with trichostatin A co-treated with the compound co-treated with 4-(5-benzo(1,3)dioxol-5-yl-4-pyridin-2-yl-1H-imidazol-2-yl)benzamide] results in increased expression of NFAT5 mRNA (PMID 27188386)
- [NOG protein co-treated with entinostat co-treated with the compound co-treated with 4-(5-benzo(1,3)dioxol-5-yl-4-pyridin-2-yl-1H-imidazol-2-yl)benzamide] results in increased expression of NFATC1 mRNA (PMID 27188386)
- [NOG protein co-treated with entinostat co-treated with the compound co-treated with 4-(5-benzo(1,3)dioxol-5-yl-4-pyridin-2-yl-1H-imidazol-2-yl)benzamide] results in decreased expression of NFATC4 mRNA (PMID 27188386)
- [NOG protein co-treated with Panobinostat co-treated with the compound co-treated with 4-(5-benzo(1,3)dioxol-5-yl-4-pyridin-2-yl-1H-imidazol-2-yl)benzamide] results in decreased expression of NFATC4 mRNA (PMID 27188386)
- [NOG protein co-treated with Phenylmercuric Acetate co-treated with the compound co-treated with 4-(5-benzo(1,3)dioxol-5-yl-4-pyridin-2-yl-1H-imidazol-2-yl)benzamide] results in decreased expression of NFATC4 mRNA (PMID 27188386)
- [NOG protein co-treated with trichostatin A co-treated with the compound co-treated with 4-(5-benzo(1,3)dioxol-5-yl-4-pyridin-2-yl-1H-imidazol-2-yl)benzamide] results in decreased expression of NFATC4 mRNA (PMID 27188386)
- [NOG protein co-treated with Valproic Acid co-treated with the compound co-treated with 4-(5-benzo(1,3)dioxol-5-yl-4-pyridin-2-yl-1H-imidazol-2-yl)benzamide] results in decreased expression of NFATC4 mRNA (PMID 27188386)
- [NOG protein co-treated with entinostat co-treated with the compound co-treated with 4-(5-benzo(1,3)dioxol-5-yl-4-pyridin-2-yl-1H-imidazol-2-yl)benzamide] results in increased expression of NFE2 mRNA (PMID 27188386)
- the compound inhibits the reaction [[gastrodin co-treated with Oleic Acid] results in increased phosphorylation of and affects the localization of NFE2L2 protein] (PMID 26634892)
- the compound inhibits the reaction [thymoquinone affects the localization of and results in increased activity of NFE2L2 protein] (PMID 24355171)
- [NOG protein co-treated with mercuric bromide co-treated with the compound co-treated with 4-(5-benzo(1,3)dioxol-5-yl-4-pyridin-2-yl-1H-imidazol-2-yl)benzamide] results in increased expression of NFE2L2 mRNA (PMID 27188386)
- [NOG protein co-treated with Panobinostat co-treated with the compound co-treated with 4-(5-benzo(1,3)dioxol-5-yl-4-pyridin-2-yl-1H-imidazol-2-yl)benzamide] results in increased expression of NFE2L2 mRNA (PMID 27188386)
- [NOG protein co-treated with p-Chloromercuribenzoic Acid co-treated with the compound co-treated with 4-(5-benzo(1,3)dioxol-5-yl-4-pyridin-2-yl-1H-imidazol-2-yl)benzamide] results in increased expression of NFE2L2 mRNA (PMID 27188386)
- [NOG protein co-treated with Phenylmercuric Acetate co-treated with the compound co-treated with 4-(5-benzo(1,3)dioxol-5-yl-4-pyridin-2-yl-1H-imidazol-2-yl)benzamide] results in increased expression of NFE2L2 mRNA (PMID 27188386)
- [NOG protein co-treated with trichostatin A co-treated with the compound co-treated with 4-(5-benzo(1,3)dioxol-5-yl-4-pyridin-2-yl-1H-imidazol-2-yl)benzamide] results in increased expression of NFE2L2 mRNA (PMID 27188386)
- [NOG protein co-treated with Valproic Acid co-treated with the compound co-treated with 4-(5-benzo(1,3)dioxol-5-yl-4-pyridin-2-yl-1H-imidazol-2-yl)benzamide] affects the expression of NFE2L2 mRNA (PMID 27188386)
- [NOG protein co-treated with Phenylmercuric Acetate co-treated with the compound co-treated with 4-(5-benzo(1,3)dioxol-5-yl-4-pyridin-2-yl-1H-imidazol-2-yl)benzamide] results in increased expression of NFE2L3 mRNA (PMID 27188386)
- [NOG protein co-treated with Valproic Acid co-treated with the compound co-treated with 4-(5-benzo(1,3)dioxol-5-yl-4-pyridin-2-yl-1H-imidazol-2-yl)benzamide] results in increased expression of NFE2L3 mRNA (PMID 27188386)
- [NOG protein co-treated with Valproic Acid co-treated with the compound co-treated with 4-(5-benzo(1,3)dioxol-5-yl-4-pyridin-2-yl-1H-imidazol-2-yl)benzamide] results in increased expression of NFIA mRNA (PMID 27188386)
- [NOG protein co-treated with entinostat co-treated with the compound co-treated with 4-(5-benzo(1,3)dioxol-5-yl-4-pyridin-2-yl-1H-imidazol-2-yl)benzamide] results in increased expression of NFIB mRNA (PMID 27188386)
- [NOG protein co-treated with mercuric bromide co-treated with the compound co-treated with 4-(5-benzo(1,3)dioxol-5-yl-4-pyridin-2-yl-1H-imidazol-2-yl)benzamide] results in increased expression of NFIB mRNA (PMID 27188386)
- [NOG protein co-treated with Panobinostat co-treated with the compound co-treated with 4-(5-benzo(1,3)dioxol-5-yl-4-pyridin-2-yl-1H-imidazol-2-yl)benzamide] results in increased expression of NFIB mRNA (PMID 27188386)
- [NOG protein co-treated with Phenylmercuric Acetate co-treated with the compound co-treated with 4-(5-benzo(1,3)dioxol-5-yl-4-pyridin-2-yl-1H-imidazol-2-yl)benzamide] results in increased expression of NFIB mRNA (PMID 27188386)
- [NOG protein co-treated with Phenylmercuric Acetate co-treated with the compound co-treated with 4-(5-benzo(1,3)dioxol-5-yl-4-pyridin-2-yl-1H-imidazol-2-yl)benzamide] results in decreased expression of NFIC mRNA (PMID 27188386)
- [NOG protein co-treated with p-Chloromercuribenzoic Acid co-treated with the compound co-treated with 4-(5-benzo(1,3)dioxol-5-yl-4-pyridin-2-yl-1H-imidazol-2-yl)benzamide] results in increased expression of NFKBIZ mRNA (PMID 27188386)
- [NOG protein co-treated with Phenylmercuric Acetate co-treated with the compound co-treated with 4-(5-benzo(1,3)dioxol-5-yl-4-pyridin-2-yl-1H-imidazol-2-yl)benzamide] results in increased expression of NFKBIZ mRNA (PMID 27188386)
- [NOG protein co-treated with entinostat co-treated with the compound co-treated with 4-(5-benzo(1,3)dioxol-5-yl-4-pyridin-2-yl-1H-imidazol-2-yl)benzamide] results in decreased expression of NFRKB mRNA (PMID 27188386)
- [NOG protein co-treated with Vorinostat co-treated with the compound co-treated with 4-(5-benzo(1,3)dioxol-5-yl-4-pyridin-2-yl-1H-imidazol-2-yl)benzamide] results in decreased expression of NFX1 mRNA (PMID 27188386)
- [NOG protein co-treated with Phenylmercuric Acetate co-treated with the compound co-treated with 4-(5-benzo(1,3)dioxol-5-yl-4-pyridin-2-yl-1H-imidazol-2-yl)benzamide] results in decreased expression of NFYB mRNA (PMID 27188386)
- [NOG protein co-treated with trichostatin A co-treated with the compound co-treated with 4-(5-benzo(1,3)dioxol-5-yl-4-pyridin-2-yl-1H-imidazol-2-yl)benzamide] results in decreased expression of NFYB mRNA (PMID 27188386)
- [NOG protein co-treated with Valproic Acid co-treated with the compound co-treated with 4-(5-benzo(1,3)dioxol-5-yl-4-pyridin-2-yl-1H-imidazol-2-yl)benzamide] results in decreased expression of NFYB mRNA (PMID 27188386)
- [NOG protein co-treated with belinostat co-treated with the compound co-treated with 4-(5-benzo(1,3)dioxol-5-yl-4-pyridin-2-yl-1H-imidazol-2-yl)benzamide] results in increased expression of NGEF mRNA (PMID 27188386)
- [NOG protein co-treated with entinostat co-treated with the compound co-treated with 4-(5-benzo(1,3)dioxol-5-yl-4-pyridin-2-yl-1H-imidazol-2-yl)benzamide] results in increased expression of NGEF mRNA (PMID 27188386)
- [NOG protein co-treated with Panobinostat co-treated with the compound co-treated with 4-(5-benzo(1,3)dioxol-5-yl-4-pyridin-2-yl-1H-imidazol-2-yl)benzamide] results in increased expression of NGEF mRNA (PMID 27188386)
- [NOG protein co-treated with Phenylmercuric Acetate co-treated with the compound co-treated with 4-(5-benzo(1,3)dioxol-5-yl-4-pyridin-2-yl-1H-imidazol-2-yl)benzamide] results in increased expression of NGEF mRNA (PMID 27188386)
- [NOG protein co-treated with Valproic Acid co-treated with the compound co-treated with 4-(5-benzo(1,3)dioxol-5-yl-4-pyridin-2-yl-1H-imidazol-2-yl)benzamide] results in decreased expression of NGEF mRNA (PMID 27188386)
- [NOG protein co-treated with Panobinostat co-treated with the compound co-treated with 4-(5-benzo(1,3)dioxol-5-yl-4-pyridin-2-yl-1H-imidazol-2-yl)benzamide] results in increased expression of NGFR mRNA (PMID 27188386)
- [NOG protein co-treated with trichostatin A co-treated with the compound co-treated with 4-(5-benzo(1,3)dioxol-5-yl-4-pyridin-2-yl-1H-imidazol-2-yl)benzamide] results in increased expression of NGFR mRNA (PMID 27188386)
- [NOG protein co-treated with Valproic Acid co-treated with the compound co-treated with 4-(5-benzo(1,3)dioxol-5-yl-4-pyridin-2-yl-1H-imidazol-2-yl)benzamide] results in increased expression of NGFR mRNA (PMID 27188386)
- [NOG protein co-treated with Vorinostat co-treated with the compound co-treated with 4-(5-benzo(1,3)dioxol-5-yl-4-pyridin-2-yl-1H-imidazol-2-yl)benzamide] results in increased expression of NGFR mRNA (PMID 27188386)
- [NOG protein co-treated with entinostat co-treated with the compound co-treated with 4-(5-benzo(1,3)dioxol-5-yl-4-pyridin-2-yl-1H-imidazol-2-yl)benzamide] results in increased expression of NHLH2 mRNA (PMID 27188386)
- [NOG protein co-treated with mercuric bromide co-treated with the compound co-treated with 4-(5-benzo(1,3)dioxol-5-yl-4-pyridin-2-yl-1H-imidazol-2-yl)benzamide] results in increased expression of NHLH2 mRNA (PMID 27188386)
- [NOG protein co-treated with methylmercuric chloride co-treated with the compound co-treated with 4-(5-benzo(1,3)dioxol-5-yl-4-pyridin-2-yl-1H-imidazol-2-yl)benzamide] results in increased expression of NHLH2 mRNA (PMID 27188386)
- [NOG protein co-treated with p-Chloromercuribenzoic Acid co-treated with the compound co-treated with 4-(5-benzo(1,3)dioxol-5-yl-4-pyridin-2-yl-1H-imidazol-2-yl)benzamide] results in increased expression of NHLH2 mRNA (PMID 27188386)
- [NOG protein co-treated with mercuric bromide co-treated with the compound co-treated with 4-(5-benzo(1,3)dioxol-5-yl-4-pyridin-2-yl-1H-imidazol-2-yl)benzamide] results in decreased expression of NHS mRNA (PMID 27188386)
- [NOG protein co-treated with p-Chloromercuribenzoic Acid co-treated with the compound co-treated with 4-(5-benzo(1,3)dioxol-5-yl-4-pyridin-2-yl-1H-imidazol-2-yl)benzamide] results in decreased expression of NHS mRNA (PMID 27188386)
- [NOG protein co-treated with methylmercuric chloride co-treated with the compound co-treated with 4-(5-benzo(1,3)dioxol-5-yl-4-pyridin-2-yl-1H-imidazol-2-yl)benzamide] results in increased expression of NHSL1 mRNA (PMID 27188386)
- [NOG protein co-treated with Phenylmercuric Acetate co-treated with the compound co-treated with 4-(5-benzo(1,3)dioxol-5-yl-4-pyridin-2-yl-1H-imidazol-2-yl)benzamide] results in increased expression of NHSL1 mRNA (PMID 27188386)
- [NOG protein co-treated with entinostat co-treated with the compound co-treated with 4-(5-benzo(1,3)dioxol-5-yl-4-pyridin-2-yl-1H-imidazol-2-yl)benzamide] results in increased expression of NIBAN1 mRNA (PMID 27188386)
- [NOG protein co-treated with mercuric bromide co-treated with the compound co-treated with 4-(5-benzo(1,3)dioxol-5-yl-4-pyridin-2-yl-1H-imidazol-2-yl)benzamide] results in increased expression of NIBAN1 mRNA (PMID 27188386)
- [NOG protein co-treated with Phenylmercuric Acetate co-treated with the compound co-treated with 4-(5-benzo(1,3)dioxol-5-yl-4-pyridin-2-yl-1H-imidazol-2-yl)benzamide] results in increased expression of NIBAN1 mRNA (PMID 27188386)
- [NOG protein co-treated with Phenylmercuric Acetate co-treated with the compound co-treated with 4-(5-benzo(1,3)dioxol-5-yl-4-pyridin-2-yl-1H-imidazol-2-yl)benzamide] results in increased expression of NIBAN2 mRNA (PMID 27188386)
- [NOG protein co-treated with Valproic Acid co-treated with the compound co-treated with 4-(5-benzo(1,3)dioxol-5-yl-4-pyridin-2-yl-1H-imidazol-2-yl)benzamide] results in increased expression of NIBAN2 mRNA (PMID 27188386)
- [NOG protein co-treated with trichostatin A co-treated with the compound co-treated with 4-(5-benzo(1,3)dioxol-5-yl-4-pyridin-2-yl-1H-imidazol-2-yl)benzamide] results in increased expression of NID1 mRNA (PMID 27188386)
- [NOG protein co-treated with Valproic Acid co-treated with the compound co-treated with 4-(5-benzo(1,3)dioxol-5-yl-4-pyridin-2-yl-1H-imidazol-2-yl)benzamide] results in increased expression of NID1 mRNA (PMID 27188386)
- [NOG protein co-treated with trichostatin A co-treated with the compound co-treated with 4-(5-benzo(1,3)dioxol-5-yl-4-pyridin-2-yl-1H-imidazol-2-yl)benzamide] results in increased expression of NIFK mRNA (PMID 27188386)
- [NOG protein co-treated with belinostat co-treated with the compound co-treated with 4-(5-benzo(1,3)dioxol-5-yl-4-pyridin-2-yl-1H-imidazol-2-yl)benzamide] results in decreased expression of NIFK-AS1 mRNA (PMID 27188386)
- [NOG protein co-treated with entinostat co-treated with the compound co-treated with 4-(5-benzo(1,3)dioxol-5-yl-4-pyridin-2-yl-1H-imidazol-2-yl)benzamide] results in decreased expression of NIFK-AS1 mRNA (PMID 27188386)
- [NOG protein co-treated with Panobinostat co-treated with the compound co-treated with 4-(5-benzo(1,3)dioxol-5-yl-4-pyridin-2-yl-1H-imidazol-2-yl)benzamide] results in decreased expression of NIFK-AS1 mRNA (PMID 27188386)
- [NOG protein co-treated with Phenylmercuric Acetate co-treated with the compound co-treated with 4-(5-benzo(1,3)dioxol-5-yl-4-pyridin-2-yl-1H-imidazol-2-yl)benzamide] results in decreased expression of NIFK-AS1 mRNA (PMID 27188386)
- [NOG protein co-treated with Valproic Acid co-treated with the compound co-treated with 4-(5-benzo(1,3)dioxol-5-yl-4-pyridin-2-yl-1H-imidazol-2-yl)benzamide] results in decreased expression of NIFK-AS1 mRNA (PMID 27188386)
- [NOG protein co-treated with entinostat co-treated with the compound co-treated with 4-(5-benzo(1,3)dioxol-5-yl-4-pyridin-2-yl-1H-imidazol-2-yl)benzamide] results in decreased expression of NIN mRNA (PMID 27188386)
- [NOG protein co-treated with trichostatin A co-treated with the compound co-treated with 4-(5-benzo(1,3)dioxol-5-yl-4-pyridin-2-yl-1H-imidazol-2-yl)benzamide] results in decreased expression of NIN mRNA (PMID 27188386)
- [NOG protein co-treated with Valproic Acid co-treated with the compound co-treated with 4-(5-benzo(1,3)dioxol-5-yl-4-pyridin-2-yl-1H-imidazol-2-yl)benzamide] results in decreased expression of NIN mRNA (PMID 27188386)
- [NOG protein co-treated with Vorinostat co-treated with the compound co-treated with 4-(5-benzo(1,3)dioxol-5-yl-4-pyridin-2-yl-1H-imidazol-2-yl)benzamide] results in decreased expression of NIN mRNA (PMID 27188386)
- [NOG protein co-treated with Vorinostat co-treated with the compound co-treated with 4-(5-benzo(1,3)dioxol-5-yl-4-pyridin-2-yl-1H-imidazol-2-yl)benzamide] results in increased expression of NIP7 mRNA (PMID 27188386)
- [NOG protein co-treated with trichostatin A co-treated with the compound co-treated with 4-(5-benzo(1,3)dioxol-5-yl-4-pyridin-2-yl-1H-imidazol-2-yl)benzamide] results in decreased expression of NIPA1 mRNA (PMID 27188386)
- [NOG protein co-treated with Phenylmercuric Acetate co-treated with the compound co-treated with 4-(5-benzo(1,3)dioxol-5-yl-4-pyridin-2-yl-1H-imidazol-2-yl)benzamide] results in increased expression of NIPAL1 mRNA (PMID 27188386)
- [NOG protein co-treated with mercuric bromide co-treated with the compound co-treated with 4-(5-benzo(1,3)dioxol-5-yl-4-pyridin-2-yl-1H-imidazol-2-yl)benzamide] results in increased expression of NIPAL2 mRNA (PMID 27188386)
- [NOG protein co-treated with Panobinostat co-treated with the compound co-treated with 4-(5-benzo(1,3)dioxol-5-yl-4-pyridin-2-yl-1H-imidazol-2-yl)benzamide] results in increased expression of NIPAL2 mRNA (PMID 27188386)
- [NOG protein co-treated with Phenylmercuric Acetate co-treated with the compound co-treated with 4-(5-benzo(1,3)dioxol-5-yl-4-pyridin-2-yl-1H-imidazol-2-yl)benzamide] results in increased expression of NIPAL2 mRNA (PMID 27188386)
- [NOG protein co-treated with trichostatin A co-treated with the compound co-treated with 4-(5-benzo(1,3)dioxol-5-yl-4-pyridin-2-yl-1H-imidazol-2-yl)benzamide] results in decreased expression of NIPBL mRNA (PMID 27188386)
- [NOG protein co-treated with trichostatin A co-treated with the compound co-treated with 4-(5-benzo(1,3)dioxol-5-yl-4-pyridin-2-yl-1H-imidazol-2-yl)benzamide] results in decreased expression of NIPSNAP1 mRNA (PMID 27188386)
- [NOG protein co-treated with Valproic Acid co-treated with the compound co-treated with 4-(5-benzo(1,3)dioxol-5-yl-4-pyridin-2-yl-1H-imidazol-2-yl)benzamide] results in decreased expression of NIPSNAP1 mRNA (PMID 27188386)
- [NOG protein co-treated with Phenylmercuric Acetate co-treated with the compound co-treated with 4-(5-benzo(1,3)dioxol-5-yl-4-pyridin-2-yl-1H-imidazol-2-yl)benzamide] results in decreased expression of NKAIN1 mRNA (PMID 27188386)
- [NOG protein co-treated with Valproic Acid co-treated with the compound co-treated with 4-(5-benzo(1,3)dioxol-5-yl-4-pyridin-2-yl-1H-imidazol-2-yl)benzamide] results in increased expression of NKAIN2 mRNA (PMID 27188386)
- [NOG protein co-treated with entinostat co-treated with the compound co-treated with 4-(5-benzo(1,3)dioxol-5-yl-4-pyridin-2-yl-1H-imidazol-2-yl)benzamide] results in decreased expression of NKAIN3 mRNA (PMID 27188386)
- [NOG protein co-treated with mercuric bromide co-treated with the compound co-treated with 4-(5-benzo(1,3)dioxol-5-yl-4-pyridin-2-yl-1H-imidazol-2-yl)benzamide] results in decreased expression of NKAIN3 mRNA (PMID 27188386)
- [NOG protein co-treated with methylmercuric chloride co-treated with the compound co-treated with 4-(5-benzo(1,3)dioxol-5-yl-4-pyridin-2-yl-1H-imidazol-2-yl)benzamide] results in decreased expression of NKAIN3 mRNA (PMID 27188386)
- [NOG protein co-treated with Panobinostat co-treated with the compound co-treated with 4-(5-benzo(1,3)dioxol-5-yl-4-pyridin-2-yl-1H-imidazol-2-yl)benzamide] results in decreased expression of NKAIN3 mRNA (PMID 27188386)
- [NOG protein co-treated with p-Chloromercuribenzoic Acid co-treated with the compound co-treated with 4-(5-benzo(1,3)dioxol-5-yl-4-pyridin-2-yl-1H-imidazol-2-yl)benzamide] results in decreased expression of NKAIN3 mRNA (PMID 27188386)
- [NOG protein co-treated with Phenylmercuric Acetate co-treated with the compound co-treated with 4-(5-benzo(1,3)dioxol-5-yl-4-pyridin-2-yl-1H-imidazol-2-yl)benzamide] results in decreased expression of NKAIN3 mRNA (PMID 27188386)
- [NOG protein co-treated with trichostatin A co-treated with the compound co-treated with 4-(5-benzo(1,3)dioxol-5-yl-4-pyridin-2-yl-1H-imidazol-2-yl)benzamide] results in decreased expression of NKAIN3 mRNA (PMID 27188386)
- [NOG protein co-treated with Valproic Acid co-treated with the compound co-treated with 4-(5-benzo(1,3)dioxol-5-yl-4-pyridin-2-yl-1H-imidazol-2-yl)benzamide] results in decreased expression of NKAIN3 mRNA (PMID 27188386)
- [NOG protein co-treated with trichostatin A co-treated with the compound co-treated with 4-(5-benzo(1,3)dioxol-5-yl-4-pyridin-2-yl-1H-imidazol-2-yl)benzamide] results in decreased expression of NKAIN4 mRNA (PMID 27188386)
- [NOG protein co-treated with Valproic Acid co-treated with the compound co-treated with 4-(5-benzo(1,3)dioxol-5-yl-4-pyridin-2-yl-1H-imidazol-2-yl)benzamide] results in decreased expression of NKAIN4 mRNA (PMID 27188386)
- [NOG protein co-treated with Vorinostat co-treated with the compound co-treated with 4-(5-benzo(1,3)dioxol-5-yl-4-pyridin-2-yl-1H-imidazol-2-yl)benzamide] results in decreased expression of NKAIN4 mRNA (PMID 27188386)
- [NOG protein co-treated with Phenylmercuric Acetate co-treated with the compound co-treated with 4-(5-benzo(1,3)dioxol-5-yl-4-pyridin-2-yl-1H-imidazol-2-yl)benzamide] results in decreased expression of NKAPD1 mRNA (PMID 27188386)
- [NOG protein co-treated with Panobinostat co-treated with the compound co-treated with 4-(5-benzo(1,3)dioxol-5-yl-4-pyridin-2-yl-1H-imidazol-2-yl)benzamide] results in increased expression of NKD1 mRNA (PMID 27188386)
- [NOG protein co-treated with trichostatin A co-treated with the compound co-treated with 4-(5-benzo(1,3)dioxol-5-yl-4-pyridin-2-yl-1H-imidazol-2-yl)benzamide] results in increased expression of NKD1 mRNA (PMID 27188386)
- [NOG protein co-treated with Valproic Acid co-treated with the compound co-treated with 4-(5-benzo(1,3)dioxol-5-yl-4-pyridin-2-yl-1H-imidazol-2-yl)benzamide] results in increased expression of NKD1 mRNA (PMID 27188386)
- [NOG protein co-treated with Vorinostat co-treated with the compound co-treated with 4-(5-benzo(1,3)dioxol-5-yl-4-pyridin-2-yl-1H-imidazol-2-yl)benzamide] results in increased expression of NKD1 mRNA (PMID 27188386)
- [NOG protein co-treated with trichostatin A co-treated with the compound co-treated with 4-(5-benzo(1,3)dioxol-5-yl-4-pyridin-2-yl-1H-imidazol-2-yl)benzamide] results in decreased expression of NKIRAS1 mRNA (PMID 27188386)
- [NOG protein co-treated with Valproic Acid co-treated with the compound co-treated with 4-(5-benzo(1,3)dioxol-5-yl-4-pyridin-2-yl-1H-imidazol-2-yl)benzamide] results in decreased expression of NKTR mRNA (PMID 27188386)
- [NOG protein co-treated with entinostat co-treated with the compound co-treated with 4-(5-benzo(1,3)dioxol-5-yl-4-pyridin-2-yl-1H-imidazol-2-yl)benzamide] results in decreased expression of NLGN1 mRNA (PMID 27188386)
- [NOG protein co-treated with Panobinostat co-treated with the compound co-treated with 4-(5-benzo(1,3)dioxol-5-yl-4-pyridin-2-yl-1H-imidazol-2-yl)benzamide] results in decreased expression of NLGN1 mRNA (PMID 27188386)
- [NOG protein co-treated with Phenylmercuric Acetate co-treated with the compound co-treated with 4-(5-benzo(1,3)dioxol-5-yl-4-pyridin-2-yl-1H-imidazol-2-yl)benzamide] results in decreased expression of NLGN1 mRNA (PMID 27188386)
- [NOG protein co-treated with trichostatin A co-treated with the compound co-treated with 4-(5-benzo(1,3)dioxol-5-yl-4-pyridin-2-yl-1H-imidazol-2-yl)benzamide] results in decreased expression of NLGN1 mRNA (PMID 27188386)
- [NOG protein co-treated with Valproic Acid co-treated with the compound co-treated with 4-(5-benzo(1,3)dioxol-5-yl-4-pyridin-2-yl-1H-imidazol-2-yl)benzamide] results in decreased expression of NLGN1 mRNA (PMID 27188386)

Compound: dorsomorphin (MeSH C516138)
